Type: complex
Organism: Homo sapiens

Curated causal relations that act on it:
- NKX3-1 (Homeobox protein Nkx-3.1) is a component of [this complex].
  Evidence (PMID 10993896; Homo sapiens, muscle, smooth muscle): A novel complex element containing a juxtaposed nkx-binding site (nke) and an srf-binding element (sre) in the proximal promoter region was found to be necessary for the [this complex] coactivation of smga transcription.
- SRF (Serum response factor) is a component of [this complex].
  Evidence (PMID 10993896; Homo sapiens, muscle, smooth muscle): A novel complex element containing a juxtaposed nkx-binding site (nke) and an srf-binding element (sre) in the proximal promoter region was found to be necessary for the [this complex] coactivation of smga transcription.

Regulated entity: NKX3-1/SRF
Identifier: SIGNOR-C25
Members: SRF, NKX3-1